Reaction: NADH (MNXM10) + H(+) (MNXM1) + dihydroxyacetone (MNXM460) = glycerol (MNXM89612) + NAD(+) (MNXM8)
Mass and charge balanced.

The same reaction in each source database:
- BiGG: Dihydroxyacetone + H+ + Nicotinamide adenine dinucleotide - reduced = Glycerol + Nicotinamide adenine dinucleotide
- KEGG: Glycerol + NAD+ <=> Glycerone + NADH + H+
- MetaCyc: glycerol + NAD+ <=> H+ + dihydroxyacetone + NADH
- Rhea: glycerol + NAD(+) = dihydroxyacetone + NADH + H(+)
- SABIO-RK: NAD+ + Glycerol = NADH + H+ + Dihydroxyacetone
- ModelSEED: NAD + Glycerol = NADH + H+ + Glycerone
- VMH: Nicotinamide adenine dinucleotide + Glycerol => h + Nicotinamide adenine dinucleotide - reduced + glycerone

Names: Glycerol dehydrogenase; glycerol:NAD+ 2-oxidoreductase; NAD-linked glycerol dehydrogenase; R01034; glycerin dehydrogenase; glycerol dehydrogenase; L-iditol 2-dehydrogenase
EC numbers: 1.1.1.14 (L-iditol 2-dehydrogenase); 1.1.1.6 (glycerol dehydrogenase)
Source identifiers: BiGG GLYCDx, KEGG R01034, MetaCyc GLYCDEH-RXN, Rhea 13769, SABIO-RK 1322, ModelSEED rxn00762, VMH GLYCDx
MetaNetX MNXR100326
